# 3-hydroxy acid dehydrogenase
EC 1.1.1.381
Class: Oxidoreductases > Acting on the CH-OH group of donors > With NAD+ or NADP+ as acceptor
Systematic name: L-allo-threonine:NADP+ 3-oxidoreductase
Also called: ydfG (gene name); YMR226c (gene name)

## Reaction
* L-allo-threonine + NADP+ = aminoacetone + CO2 + NADPH + H+ (overall reaction)
* (1a) L-allo-threonine + NADP+ = L-2-amino-3-oxobutanoate + NADPH + H+
* (1b) L-2-amino-3-oxobutanoate = aminoacetone + CO2 (spontaneous)

## Reactions in KEGG
* L-Allothreonine + NADP+ <=> Aminoacetone + CO2 + NADPH + H+ (R10852)
* L-Allothreonine + NADP+ <=> L-2-Amino-3-oxobutanoic acid + NADPH + H+ (R10851)
* Aminoacetone + CO2 <=> L-2-Amino-3-oxobutanoic acid (R03758)

## Substrates
* L-allo-threonine; NADP+; L-2-amino-3-oxobutanoate

## Products
* aminoacetone; CO2; NADPH; H+; L-2-amino-3-oxobutanoate

## Pathways
* Glycine, serine and threonine metabolism (map00260)
* Metabolic pathways (map01100)

## Comment
* The enzyme, purified from the bacterium Escherichia coli and the yeast Saccharomyces cerevisiae, shows activity with a range of 3- and 4-carbon 3-hydroxy acids. The highest activity is seen with L-allo-threonine and D-threonine. The enzyme from Escherichia coli also shows high activity with L-serine, D-serine, (S)-3-hydroxy-2-methylpropanoate and (R)-3-hydroxy-2-methylpropanoate. The enzyme has no activity with NAD+ or L-threonine (cf. EC 1.1.1.103, L-threonine 3-dehydrogenase).

## Orthologs
* 3-hydroxy acid dehydrogenase / malonic semialdehyde reductase (ydfG, K16066): budding yeast ORA1; E. coli ydfG

## History
* EC 1.1.1.381 created 2014, modified 2015

## References
* Fujisawa H et al. Characterization of short-chain dehydrogenase/reductase homologues of Escherichia coli (YdfG) and Saccharomyces cerevisiae (YMR226C). Biochim Biophys Acta 1645:89-94 (2003) PMID:12535615
